16p12.2 copy number variation syndrome (520kb)
Homo sapiens pathway, WikiPathways WP5510
Classified as: disease pathway

Copy number variations in the region 16p12.2 (exact position on the chromosome: Chr16:21950135-22431889 (GRCh37), are rare, pathological mutations in the human genome. It is a risk variation for neuropsychiatric diseases like schizophrenia (Kirov et al. 2014, 10.1016/j.biopsych.2013.07.022)

Steps of the pathway (the order is not curated; it follows the arrows of the diagram):
1. VWA3A -> Unknown interactions
2. PDZD9 -> Unknown interactions
3. MOSMO -| [Hedgehog signaling] (PMID 29401421)
4. CDH18 stimulates UQCRC2 (CDH18 positively influences UQCRC2 protein expression in glioma cells; PMID 30078018)
5. UQCRC2 binds Mitochondrial complex III (MT-CYB (CYTB):UQCRH:UQCRC2:UQCRC1:2xUQCRFS1:CYC1:UQCRB:UQCRQ:UQCR10:UQCR11 complex) (PMID 28844695)
6. Mitochondrial complex III (MT-CYB (CYTB):UQCRH:UQCRC2:UQCRC1:2xUQCRFS1:CYC1:UQCRB:UQCRQ:UQCR10:UQCR11 complex) stimulates Schizophrenia Parkinson Alzheimer Huntington (PMID 1533953, 11278159, 7668820)
7. Mitochondrial complex III (MT-CYB (CYTB):UQCRH:UQCRC2:UQCRC1:2xUQCRFS1:CYC1:UQCRB:UQCRQ:UQCR10:UQCR11 complex) stimulates [Oxidative Phosphorylation] (PMID 28844695)
8. TRAP1 binds UQCRC2 (Under normal physiological conditions, modulates its basal activity, preventing overactivation. Keeps control over reactive oxygen species (ROS) generation. In stress conditions, the modulation of complex III by TRAP1 may support a shift in energy metabolism between oxidative phosphorylation and glycolysis; PMID 21979464)
9. RAB5IF binds COX5A (PMID 31536960)
10. RAB5IF binds UQCRC2 (PMID 31536960)
11. RAB5IF binds COX7C (PMID 31536960)
12. RAB5IF binds NDUFS3 (PMID 31536960)
13. RAB5IF binds NDUFA4 (COXFA4) (PMID 31536960)
14. RAB5IF binds NDUFV1 (PMID 31536960)
15. RAB5IF binds NDUFA9 (PMID 31536960)
16. RAB5IF binds NDUFS8 (PMID 31536960)
17. ([Oxidative Phosphorylation], MT-CYB (CYTB), UQCRH, UQCRC2, UQCRC1, UQCRFS1, CYC1, UQCRB, UQCRQ, UQCR10, UQCR11, RAB5IF, NDUFS3, NDUFA4 (COXFA4), NDUFV1, NDUFA9, NDUFS8, COX5A, COX7C) -| [Oxidative stress]
18. SDR42E2 -> Unknown interactions
19. AMPK (PRKAB2:PRKAG2:PRKAG1:PRKAG3:PRKAB1:PRKAA1:PRKAA2 complex) -| mTORC1 (MTOR:RPTOR:MLST8 complex) (PMID 34532346)
20. mTORC1 (MTOR:RPTOR:MLST8 complex) stimulates RPS6KB1 (PMID 34532346)
21. Ca²⁺/CaM (Ca²⁺:CALM3:CALM1:CALM2 complex) stimulates EEF2K
22. EEF2K => EEF2K {P} (inhibited by MAPK3 {P}, CDK1, MAPK12, MAPK13, MAPK11, RPS6KA1, MAPK14, RPS6KB1, MAPK1 {P}; stimulated by Ca²⁺/CaM (Ca²⁺:CALM3:CALM1:CALM2 complex), TRPM7, AMPK (PRKAB2:PRKAG2:PRKAG1:PRKAG3:PRKAB1:PRKAA1:PRKAA2 complex); PMID 18337751, 12171600, 11015200, 22329831, 21112387, 12194824, 34532346)
23. EEF2K {P} -> EEF2K
24. MAP2K1 stimulates MAPK1 {P}
25. MAP2K1 stimulates MAPK3 {P}
26. MAPK1 {P} stimulates RPS6KA1
27. MAPK3 {P} stimulates RPS6KA1
28. MAP2K2 stimulates MAPK1 {P}
29. MAP2K2 stimulates MAPK3 {P}
30. EEF2 {P} -> EEF2
31. EEF2 => EEF2 {P} (inhibited by EEF2K (itself stimulated by CDK2); PMID 12194824)
32. EEF2 -> Translation Elongation (PMID 12194824)

Also drawn, without a connecting line: POLR3E; CDR2

Gene products (54): CDK2, MAPK14, CDK1, MAP2K1, TRPM7, PRKAB2, POLR3E, UQCRC2, VWA3A, PRKAG2, PRKAG1, PRKAG3, EEF2, PDZD9, SDR42E2, TRAP1, RPS6KB1, MOSMO, CYTB, MTOR, CDR2, CDH18, PRKAB1, PRKAA1, PRKAA2, UQCRH, UQCRC1, UQCRFS1, CYC1, UQCRB, UQCRQ, UQCR10, UQCR11, RAB5IF, NDUFS3, COXFA4, NDUFV1, NDUFA9, NDUFS8, COX5A, COX7C, RPTOR, MLST8, EEF2K, MAP2K2, MAPK3, MAPK1, RPS6KA1, MAPK11, MAPK12, MAPK13, CALM3, CALM1, CALM2

Small molecules: Ca²⁺

Linked pathways: Oxidative Phosphorylation; Hedgehog signaling; Oxidative stress
Diagram labels: 14 subunits; 45 subunits; Supercomplex (supramolecular structure) - respirasome; MEK 1/2; ERK; p38 MAPK
Notes on components:
- POLR3E: POLR3E is a component of the RNA polymerase that synthesizes small RNAs.
- UQCRC2: Ubiquinol-Cytochrome C Reductase Core Protein 2
- UQCRC2: UQCRC2 is a fundamental protein for the assembly of the mitochondrial respiratory chain complex.
- TRAP1: Tumor Necrosis Factor Type 1 Receptor-Associated Protein - member of the heat shock protein 90 (HSP90) family. Location: chr16:3,708,038-3,767,525
- MOSMO: MOSMO is a negative regulator of hedgehog signaling
- CDR2: CDR2 is an onco-neural antigen and has been associated with cerebellar ataxia.
- CDR2: cerebellar degeneration-related protein 2
- CDH18: CDH18 (cadherin 18) is specifically expressed in the central nervous system.
- UQCRFS1: Rieske protein
- RAB5IF: Involved in mitochondrial respirasome assembly and multi-pass transmembrane protein insertion into ER membrane
- EEF2K: EEF2K is a kinase involved in the regulation of protein synthesis elongation and has been recently associated with learning and memory, synaptic plasticity, and the short-term antidepressant action of ketamine. eef2k-knockout mice have been described to have defects in the reproductive system, and those carrying a homozygous-inactivating pathogenic variant leading to 0.5% residual activity showed learning memory deficits and altered brain activity.
- EEF2K: Calmodulin (CaM)-dependent eukaryotic elongation factor 2 kinase.
- EEF2K {P}: EEF2K is a kinase involved in the regulation of protein synthesis elongation and has been recently associated with learning and memory, synaptic plasticity, and the short-term antidepressant action of ketamine. eef2k-knockout mice have been described to have defects in the reproductive system, and those carrying a homozygous-inactivating pathogenic variant leading to 0.5% residual activity showed learning memory deficits and altered brain activity.
References:
- Bai YH et al. (2018) A Novel Tumor-Suppressor, CDH18, Inhibits Glioma Cell Invasiveness Via UQCRC2 and Correlates with the Prognosis of Glioma Patients. Cell Physiol Biochem. PMID 30078018
- Ballard DJ et al. (2021) Insights Into the Pathologic Roles and Regulation of Eukaryotic Elongation Factor-2 Kinase. Front Mol Biosci. PMID 34532346
- Pavur KS et al. (2000) Mapping the functional domains of elongation factor-2 kinase. Biochemistry. PMID 11015200
- Wallace DC (1992) Mitochondrial genetics: a paradigm for aging and degenerative diseases? Science. PMID 1533953
- Maurer I et al. (2001) Evidence for a mitochondrial oxidative phosphorylation defect in brains from patients with schizophrenia. Schizophr Res. PMID 11278159
- Moutaoufik MT et al. (2019) Rewiring of the Human Mitochondrial Interactome during Neuronal Reprogramming Reveals Regulators of the Respirasome and Neurogenesis. iScience. PMID 31536960
- Smith EM et al. (2008) cdc2-cyclin B regulates eEF2 kinase activity in a cell cycle- and amino acid-dependent manner. EMBO J. PMID 18337751
- Knebel A et al. (2002) Stress-induced regulation of eukaryotic elongation factor 2 kinase by SB 203580-sensitive and -insensitive pathways. Biochem J. PMID 12171600
- Amoroso MR et al. (2012) TRAP1 and the proteasome regulatory particle TBP7/Rpt3 interact in the endoplasmic reticulum and control cellular ubiquitination of specific mitochondrial proteins. Cell Death Differ. PMID 21979464
- Horman S et al. (2002) Activation of AMP-activated protein kinase leads to the phosphorylation of elongation factor 2 and an inhibition of protein synthesis. Curr Biol. PMID 12194824
- Guo R et al. (2017) Architecture of Human Mitochondrial Respiratory Megacomplex I(2)III(2)IV(2). Cell. PMID 28844695
- . PMID 29401421
- Perraud AL et al. (2011) The channel-kinase TRPM7 regulates phosphorylation of the translational factor eEF2 via eEF2-k. Cell Signal. PMID 21112387
- Beal MF (1995) Aging, energy, and oxidative stress in neurodegenerative diseases. Ann Neurol. PMID 7668820
- Hizli AA et al. (2013) Phosphorylation of eukaryotic elongation factor 2 (eEF2) by cyclin A-cyclin-dependent kinase 2 regulates its inhibition by eEF2 kinase. Mol Cell Biol. PMID 23184662
- Tavares CD et al. (2012) Calcium/calmodulin stimulates the autophosphorylation of elongation factor 2 kinase on Thr-348 and Ser-500 to regulate its activity and calcium dependence. Biochemistry. PMID 22329831